aerobactin biosynthesis (MetaCyc pathway; reactions matched in BKMS-react)

- L-lysine N6-monooxygenase (NADPH) (EC 1.14.13.59): L-lysine + NADPH + H+ + O2 = N6-hydroxy-L-lysine + NADP+ + H2O
   note: natural substrates
   ids: KEGG R00448; MetaCyc 1.14.13.59-RXN; BRENDA BR22599
- N6-hydroxylysine N-acetyltransferase (EC 2.3.1.102): acetyl-CoA + N6-hydroxy-L-lysine = CoA + N6-acetyl-N6-hydroxy-L-lysine
   note: natural substrates
   ids: KEGG R03168; MetaCyc N6-HYDROXYLYSINE-O-ACETYLTRANSFERASE-RXN; BRENDA BR43966
- N2-citryl-N6-acetyl-N6-hydroxylysine synthase (EC 6.3.2.38): Citrate + N6-Acetyl-N6-hydroxy-L-lysine + ATP <=> N2-Citryl-N6-acetyl-N6-hydroxy-L-lysine + AMP + Diphosphate
   note: natural substrates
   ids: MetaCyc RXN-13054
- aerobactin synthase (EC 6.3.2.39): ATP + N2-citryl-N6-acetyl-N6-hydroxy-L-lysine + N6-acetyl-N6-hydroxy-L-lysine = AMP + diphosphate + aerobactin
   note: natural substrates
   ids: MetaCyc RXN-13056; BRENDA BR50215
Gene names in square brackets are Swiss-Prot proteins with that EC number.